# Anthranilate + L-Tryptophan + L-Alanine + 3 ATP <=> Fumiquinazoline F + 3 AMP + 3 Diphosphate + H2O
KEGG reaction R12417

## Equation
Anthranilate + L-Tryptophan + L-Alanine + 3 ATP <=> Fumiquinazoline F + 3 AMP + 3 Diphosphate + H2O

## Compounds
* H2O (C00001, H2O)
* ATP (C00002, C10H16N5O13P3)
* Diphosphate (C00013, H4P2O7)
* AMP (C00020, C10H14N5O7P)
* L-Alanine (C00041, C3H7NO2)
* L-Tryptophan (C00078, C11H12N2O2)
* Anthranilate (C00108, C7H7NO2)
* Fumiquinazoline F (C22145, C21H18N4O2)

## Pathways
* Biosynthesis of various other secondary metabolites (map00997)
* Metabolic pathways (map01100)
* Biosynthesis of secondary metabolites (map01110)

## Modules
* Fumiquinazoline biosynthesis, tryptophan + alanine + anthranilate => fumiquinazoline (M00901)

## Enzymes
* (EC 6.3.2.-)

## Orthologs
* fumiquinazoline F synthetase (FMQA, K23665)

## Comment
* fumiquinazoline F synthetase
